SynGO synapse annotation of Gabra3
GO-CAM causal activity model. Organism: Rattus norvegicus.
Rationale: This paper shows that mIPSCs in nucleus reticularis thalami (nRT) neurons are mediated by alpha3-containing GABA-A-Rs. The paper uses a combination of channel properties finger printing (channel decay kinetics), protein expression/localization to synapses, and a pharmacological agent (zolpidem) that in the given concentration and gene expression distinguishes alpha1- from alpha3-containing GABA-A-Rs. Only alpha1-containing GABA-A-Rs have sensitivity to zolpidem at the used concentration. Fig.4: "We next turned our attention to immunofluorescent reactions in the nucleus reticularis thalami (nRT), a brain area where the α3 subunit is strongly expressed (Fritschy and Mohler, 1995). Our multiple labeling experiments demonstrated that the nRT was devoid of labeling for both the α1 and α2 subunits." Taken together, these experiments demonstrate that synaptic GABAARs in nRT cells have a subunit composition of α3β3γ2" Fig.5: "Recordings of mIPSCs from nRT cells indicated .... that the very slow decay kinetics were unaffected by 100 nM zolpidem"]. Experimental description: "Male Wistar rats (21-32 days old) were deeply anaesthetized..."

Annotated activities:
1. transmitter-gated monoatomic ion channel activity involved in regulation of postsynaptic membrane potential, enabled by Gabra3 [PMID 22539847]
   occurs in: GABA-ergic synapse (part of dorsal plus ventral thalamus) [PMID 22539847]

Gene products: Gabra3